Ortholog: insulin receptor substrate 1
KEGG ortholog K16172
Symbol: IRS1

[Pathways]
  cGMP-PKG signaling pathway (map04022)
  FoxO signaling pathway (map04068)
  Hormone signaling (map04081)
  Autophagy - animal (map04140)
  mTOR signaling pathway (map04150)
  PI3K-Akt signaling pathway (map04151)
  AMPK signaling pathway (map04152)
  Longevity regulating pathway (map04211)
  Longevity regulating pathway - worm (map04212)
  Longevity regulating pathway - multiple species (map04213)
  Neurotrophin signaling pathway (map04722)
  map04900 (map04900)
  Insulin signaling pathway (map04910)
  Adipocytokine signaling pathway (map04920)
  Regulation of lipolysis in adipocytes (map04923)
  Type II diabetes mellitus (map04930)
  Insulin resistance (map04931)
  Non-alcoholic fatty liver disease (map04932)
  Growth hormone synthesis, secretion and action (map04935)
  Aldosterone-regulated sodium reabsorption (map04960)
  Alzheimer disease (map05010)
  MicroRNAs in cancer (map05206)
  Diabetic cardiomyopathy (map05415)

[Diseases]
  Type 2 diabetes mellitus (H00409)

[Genes in model organisms]
  Homo sapiens (human): IRS1
  Mus musculus (house mouse): Irs1
  Drosophila melanogaster (fruit fly): chico
  Caenorhabditis elegans (nematode): ist-1
  Rattus norvegicus (rat): Irs1
  Danio rerio (zebrafish): irs1

[References]
  Sisci D et al. The estrogen receptor alpha:insulin receptor substrate 1 complex in breast cancer: structure-function relationships. Ann Oncol 18 Suppl 6:vi81-5 (2007) doi:10.1093/annonc/mdm232
  Araki E et al. Human skeletal muscle insulin receptor substrate-1. Characterization of the cDNA, gene, and chromosomal localization. Diabetes 42:1041-54 (1993) PMID:8513971
  Backer JM et al. Phosphatidylinositol 3'-kinase is activated by association with IRS-1 during insulin stimulation. EMBO J 11:3469-79 (1992) PMID:1380456
